Text mining of the figure suggests these Homo sapiens genes: CDH1, AKT1, PIK3CA, PTEN, ERBB2, TP53, ERBB3, ARID1A, IRS2

Caption: Multistep model of the evolution of classic ILC and its morphological variants. A lineage of ‘lobular’ disease evolves from a normal epithelial cell on a background of a loss of E-cadherin expression and function, and key early somatic alterations involving gain of chromosome 1q, loss of 16q, and mutations in PIK3CA, AKT1, or PTEN. The morphological and molecular diversity of in situ and invasive lobular lesions is likely to be a result of the subsequently arising pattern of molecular alterations that drive progression. Atypical lobular hyperplasia (ALH) is distinguishable from lobular carcinoma in situ (LCIS) based on the extent of proliferation within the lobule. Pleomorphic LCIS (PLCIS) and florid LCIS (FLCIS) can emerge either from ALH (presumably) or from classic LCIS (CLCIS), with an increasing level of genomic complexity and the accumulation of mutations in driver genes such as ERBB2, ERBB3, and TP53. Various morphological variants of ILC have also been described (see also Fig. ), which exhibit either architectural or cytological atypia relative to the classic invasive type, which we imagine being the ‘default’ pathway of evolution. A number of important points to note: (1) the genomic alterations listed may arise during any stage of progression, though are likely to be acquired at the in situ stage, or earlier (e.g. amplification of 11q13 is evident in the in situ stage); (2) it is assumed FLCIS may progress to alveolar, solid, tubulo-lobular variants, or even the pleomorphic type; (3) it is uncommon for invasive tumours to be of a pure variant morphology, with tumours often also exhibiting classic and/or other variant patterns; (4) a variety of molecular alterations have been associated with some of these morphological variants, but these are not necessarily pathognomonic of the architectural variant; and (5) the interplay between the malignant cells and extracellular matrix may also impact the resulting growth pattern. -, loss; +, gain; dotted line, anticipated route of progression; solid line, demonstrated route of progression
Paper: Invasive lobular carcinoma of the breast: the increasing importance of this special subtype. Amy E. McCart Reed, et al. Breast Cancer Res. 2021;23:6. PMC7792208, F1
Pathway figure: Multistep model of the evolution of classic ILC and its morphological variants
